RHEA:56912: (Z)-2-((N-methylformamido)methylene)-5-hydroxybutanolactone + NAD(+) + H2O = (E)-2-((N-methylformamido) methylene)succinate + NADH + 3 H(+)

Participants:
- (Z)-2-((N-methylformamido)methylene)-5-hydroxybutanolactone: CHEBI:141413; formula C7H9NO4, charge 0; SMILES CN(C=O)/C=C1/C[C@H](O)OC1=O
- NAD(+) [NAD(1−)]: CHEBI:57540; formula C21H26N7O14P2, charge -1; SMILES NC(=O)c1ccc[n+]([C@@H]2O[C@H](COP(=O)([O-])OP(=O)([O-])OC[C@H]3O[C@@H](n4cnc5c(N)ncnc54)[C@H](O)[C@@H]3O)[C@@H](O)[C@H]2O)c1
- H2O [water]: CHEBI:15377; formula H2O, charge 0; SMILES O
- (E)-2-((N-methylformamido) methylene)succinate [(E)-2-((N-methylformamido)methylene) succinate]: CHEBI:141414; formula C7H7NO5, charge -2; SMILES CN(C=O)/C=C(\CC(=O)[O-])C(=O)[O-]
- NADH [NADH(2−)]: CHEBI:57945; formula C21H27N7O14P2, charge -2; SMILES NC(=O)C1=CN([C@@H]2O[C@H](COP(=O)([O-])OP(=O)([O-])OC[C@H]3O[C@@H](n4cnc5c(N)ncnc54)[C@H](O)[C@@H]3O)[C@@H](O)[C@H]2O)C=CC1
- 3 x H(+) [hydron]: CHEBI:15378; formula H, charge 1; SMILES [H+]
Reaction SMILES (left to right): CN(C=O)/C=C1/C[C@H](O)OC1=O.NC(=O)C1=CC=C[N+]([C@@H]2O[C@H](COP(=O)([O-])OP(=O)([O-])OC[C@H]3O[C@@H](N4C=NC5=C4N=CN=C5N)[C@H](O)[C@@H]3O)[C@@H](O)[C@H]2O)=C1.[H]O[H]>>CN(C=O)/C=C(\CC(=O)[O-])C(=O)[O-].NC(=O)C1=CN([C@@H]2O[C@H](COP(=O)([O-])OP(=O)([O-])OC[C@H]3O[C@@H](N4C=NC5=C4N=CN=C5N)[C@H](O)[C@@H]3O)[C@@H](O)[C@H]2O)C=CC1.[H+].[H+].[H+]
Status: approved, chemically balanced.

Enzymes curated in Swiss-Prot (1 proteins, 1 organisms):
- Acinetobacter baylyi (strain ATCC 33305 / BD413 / ADP1): tgnC, (Z)-2-((N-methylformamido)methylene)-5-hydroxybutyrolactone dehydrogenase (Q6F9F7; experimental; PMID:29686076)

Literature: PMID:29686076
